A drug

## Efficacy
  Antibacterial, Protein biosynthesis inhibitor

## Targets
  30S ribosomal subunit

## Pathways of the targets
  Ribosome (ko03010)

## Interactions
  Drug interaction

## Class
  Antibacterial
  DG01197  Tetracycline antibiotic

The drug described above: Tetracycline metaphosphate (JAN)
KEGG drug D06098
Also called: Tetracycline phosphate complex; Tetrax (TN)

## Classification
  Anatomical Therapeutic Chemical (ATC) classification > A ALIMENTARY TRACT AND METABOLISM > A01 STOMATOLOGICAL PREPARATIONS > A01A STOMATOLOGICAL PREPARATIONS > A01AB Antiinfectives and antiseptics for local oral treatment > A01AB13 Tetracycline
  Anatomical Therapeutic Chemical (ATC) classification > D DERMATOLOGICALS > D06 ANTIBIOTICS AND CHEMOTHERAPEUTICS FOR DERMATOLOGICAL USE > D06A ANTIBIOTICS FOR TOPICAL USE > D06AA Tetracycline and derivatives > D06AA04 Tetracycline
  Anatomical Therapeutic Chemical (ATC) classification > J ANTIINFECTIVES FOR SYSTEMIC USE > J01 ANTIBACTERIALS FOR SYSTEMIC USE > J01A TETRACYCLINES > J01AA Tetracyclines > J01AA07 Tetracycline
  Anatomical Therapeutic Chemical (ATC) classification > S SENSORY ORGANS > S01 OPHTHALMOLOGICALS > S01A ANTIINFECTIVES > S01AA Antibiotics > S01AA09 Tetracycline
  Anatomical Therapeutic Chemical (ATC) classification > S SENSORY ORGANS > S02 OTOLOGICALS > S02A ANTIINFECTIVES > S02AA Antiinfectives > S02AA08 Tetracycline
  Anatomical Therapeutic Chemical (ATC) classification > S SENSORY ORGANS > S03 OPHTHALMOLOGICAL AND OTOLOGICAL PREPARATIONS > S03A ANTIINFECTIVES > S03AA Antiinfectives > S03AA02 Tetracycline
  Drug groups > Antibacterial > DG01197  Tetracycline antibiotic > DG00005  Tetracycline
  Antimicrobials > Antibacterials > Protein biosynthesis inhibitor > Tetracycline

## Comment
  ATC code: A01AB13 D06AA04 J01AA07 S01AA09 S02AA08 S03AA02
  Chemical structure group: DG00005
  Product (DG00005): D02122<JP/US>

## Cross-references
  CAS: 1336-20-5
  PubChem: 47207756
  J-GLOBAL: J300.695F
